Organism: Homo sapiens
Source: UniProt keyword, keyword

Members (7):
- DIO1, DIO2, DIO3, DUOX1, DUOX2, TG, TPO

Category: Thyroid hormones biosynthesis